Antiviral innate immune pathways in dipteran insects
Natural Variation in Resistance to Virus Infection in Dipteran Insects. William H. Palmer, et al. Viruses. 2018 Mar;10(3):118. PMC5869511, Figure 1

Antiviral innate immune pathways in dipteran insects. Toll pathway: Detection of pathogen-associated molecular patterns (PAMPs) by pathogen recognition-receptors leads to the proteolytic maturation of Spätzle, which binds to and activates Toll (dotted arrows). Activated Toll recruits adapter proteins MyD88, Tube and Pelle which targets Cactus for proteasomal degradation via phosphorylation. Cactus degradation releases the transcription factor Dorsal (Rel1 in mosquitoes) or Dif (Dorsal-related immune factor) when activated in response to bacterial infection. These translocate to the nucleus and activates the transcription of Toll pathway-regulated genes (e.g., cecropin, defensin and drosomycin). IMD pathway: Gram-negative PAMPs (e.g., peptidoglycan) bind to peptidoglycan recognition protein, PGRP-LC (or PGRP-LE) and signal through the adapter molecules IMD (Immune Deficiency) and dFADD (Drosophila Fas-associated death domain). This stimulates the caspase Dredd (Death-related ced-3/Nedd2-like protein), dTAK1 (Drosophila transforming growth factor β-activated kinase 1), and dTAK1 adapter protein dTAB2 (TAK1-binding protein 2). These proteins signal through the JNK pathway, and activate the IκB kinases kenny and ird-5, which phosphorylate the C-terminal tail of the transcription factor Relish (Rel2 in mosquitoes), leading to its subsequent activation via proteolytic cleavage by Dredd. Activated Relish translocates to the nucleus and drives the expression of genes regulated by the IMD-pathway (e.g., diptericin, attacin and metchnikowin). JAK-STAT pathway: Virus infection, possibly through induction of stress or cellular damage, triggers the activation of the JAK (Janus kinase)-STAT (signal transducers and activators of transcription) pathway, which begins with the binding of a cytokine of the unpaired (upd) family to the dimeric receptor, domeless. Subsequently, the receptor-associated JAK-tyrosine kinase hopscotch phosphorylates the cytoplasmic tail of domeless, leading to the recruitment of Stat92E. After Jak-mediated phosphorylation, Stat92E proteins dimerize and shuttle to the nucleus to activate the transcription of genes such as vir-1, TotM, DVRF1 and DVRF2. RNAi pathway: Double-stranded RNA derived from virus replication intermediates are recognized and processed by Dicer-2 into 21 nt small-interfering RNAs (siRNAs), which are then loaded onto an Argonaute-2 (Ago2)-containing RNA-induced silencing complex (RISC). This complex degrades one of the two strands and uses the other strand as a guide RNA to target complementary viral sequences. Dicer-2 can also activate the expression of the cytokine Vago through an unknown pathway (visualized as ‘?’ in the figure). RNA decay pathways: Single-stranded viral mRNA can be targeted in the 3′–5′ direction through the RNA exosome degradation pathway. 5′–3′ degradation occurs through decapping enzymes Dcp1 and Dcp2 and the RNA exonuclease Xrn1. Autophagy: Some viruses can bind to the transmembrane receptor Toll-7, resulting in the induction of autophagy. This is most likely in an indirect manner by negatively regulating the PI3K (phosphatidylinositol 3-kinase)-Akt pathway.

Candidate Homo sapiens genes, from OCR of the figure and alias matching: IK, AGO2, XRN1, MYD88
